Regulated entity: D1-D2-G-X3 complex
Type: complex
Organism: Homo sapiens
Identifier: SIGNOR-C301
Members: FANCG, XRCC3, BRCA2, FANCD2

Curated causal relations that act on it:
1. BRCA2 (Breast cancer type 2 susceptibility protein) is a component of D1-D2-G-X3 complex (complex).
  Evidence (PMID 18212739; Homo sapiens, HeLa cell): These results argue that FANCG has a role independent of the FA core complex, and we propose that phosphorylation of serine 7 is the signalling event required for forming a discrete complex comprising FANCD1/BRCA2-FANCD2-FANCG-XRCC3 (D1-D2-G-X3).
2. FANCD2 (Fanconi anemia group D2 protein) is a component of D1-D2-G-X3 complex (complex).
  Evidence (PMID 18212739; Homo sapiens, HeLa cell): These results argue that FANCG has a role independent of the FA core complex, and we propose that phosphorylation of serine 7 is the signalling event required for forming a discrete complex comprising FANCD1/BRCA2-FANCD2-FANCG-XRCC3 (D1-D2-G-X3).
3. FANCG (Fanconi anemia group G protein) is a component of D1-D2-G-X3 complex (complex).
  Evidence (PMID 18212739; Homo sapiens, HeLa cell): These results argue that FANCG has a role independent of the FA core complex, and we propose that phosphorylation of serine 7 is the signalling event required for forming a discrete complex comprising FANCD1/BRCA2-FANCD2-FANCG-XRCC3 (D1-D2-G-X3).
4. XRCC3 (DNA repair protein XRCC3) is a component of D1-D2-G-X3 complex (complex).
  Evidence (PMID 18212739; Homo sapiens): These results argue that FANCG has a role independent of the FA core complex, and we propose that phosphorylation of serine 7 is the signalling event required for forming a discrete complex comprising FANCD1/BRCA2-FANCD2-FANCG-XRCC3 (D1-D2-G-X3).